SynGO synapse annotation of Ctnnb1
GO-CAM causal activity model. Organism: Mus musculus.
Rationale: The paper makes use of a conditionally-floxed beta-catenin CKO mouse line. The conditional deletion is achieved via a CaMKII-cre transgenic allele (this results in a deletion at around P18). Figure 2: electron microscopy of stratum radiatum synapses shows: - a 25% increase in the number of excitatory, spine synapses (2A,B,D) in the CKO. - a 3-fold increase in perforated synapses (2C,E) in the CKO. - a 40% reduction in the undocked pool of vesicles per synapse (2F) in the CKO. - The number of docked vesicles located less than one vesicle diameter from the presynaptic membrane was similar (Figures 2A, 2B, and 2F). - The reduction in the number of vesicles per synapse in the CKO is not due to redistribution of vesicles over a larger number of synapses. Quantification of the total number of vesicles (in a defined region) shows a 30% reduction in the total number of vesicles. Taken together these data suggest a presynaptic role of beta-catenin in vesicle clustering at the reserve pool region adjacent to the active zone.. Experimental description: 'To generate mice lacking β-catenin in excitatory neurons in the hippocampus, mice with two loxP-flanked β-catenin alleles (β-catenin flox/flox) were crossed with mice in which CamKII regulatory elements control cre recombinase expression (CamKcre).'
Gene products: Ctnnb1

Annotated activities:
1. activity of Ctnnb1 [electron microscopy, knockout: PMID 14622577]
   part of: synaptic vesicle clustering (occurs in Schaffer collateral - CA1 synapse) [PMID 14622577]